An enzyme class
Reactions measured:
- ATP + dAMP <-> ADP + dADP

EC 2.7.4.11, (deoxy)adenylate kinase (SABIO-RK enzyme)
Other names: ATP:(d)AMP phosphotransferase
Class: Transferases > Transferring phosphorous-containing groups > Phosphotransferases with a phosphate group as acceptor